Causal activity model. Organism: Homo sapiens.

1. G protein-coupled receptor kinase activity, enabled by GRK1 [direct assay: PMID 15946941]
   input: OPN1MW3 [GO_REF:0000024]
   occurs in: photoreceptor outer segment (part of retinal cone cell) [PMID 12601058]
   part of: negative regulation of opsin-mediated signaling pathway (part of desensitization of G protein-coupled receptor signaling pathway (part of photoresponse recovery)) [PMID 12601058]
   provides input for step 2 (ARR3 protein sequestering activity) [sequence similarity: GO_REF:0000024]
2. protein sequestering activity, enabled by ARR3 [sequence similarity: GO_REF:0000024]
   input: OPN1MW3 [GO_REF:0000024]
   occurs in: photoreceptor outer segment (part of retinal cone cell) [GO_REF:0000024]
   part of: negative regulation of opsin-mediated signaling pathway (part of desensitization of G protein-coupled receptor signaling pathway (part of photoresponse recovery)) [PMID 37268727]
   directly negatively regulates (-) step 3 (OPN1MW3 G protein-coupled photoreceptor activity) [sequence similarity: GO_REF:0000024]
3. G protein-coupled photoreceptor activity, enabled by OPN1MW3 [direct assay: PMID 15773913]
   input: GNAT2 [GO_REF:0000024]
   occurs in: cone photoreceptor disc membrane (part of retinal cone cell) [PMID 20579627]
   part of: transducin-mediated opsin signaling pathway (part of absorption of visible light (part of visual perception)) [PMID 15773913]

Gene products: ARR3, GNAT2, GRK1, OPN1MW3

Model: Deactivation of photoactivated M opsin (OPN1MW3) by rhodopsin kinase GRK1 and C-arrestin (ARR3) in cone photoreceptors (Human)